Dikicioglu2018 - Genome-scale metabolic model of Saccharomyces cerevisiae including comprehensive iron metabolism network (BioModels MODEL1709260000): Transport reactions (part 6 of 8)
Organism: Saccharomyces cerevisiae S288C
1308 reactions and 234 genes.
The model assigns no subsystems; reactions are grouped by the KEGG pathway of their KEGG reaction, so a group may be only a fragment of its pathway.

- 1-phosphatidyl-1D-myo-inositol (1-18:1, 2-18:1) [Golgi membrane] + mannosylinositol phosphorylceramide B (C24) [Golgi] → diglyceride (1-18:1, 2-18:1) [Golgi membrane] + inositol phosphomannosylinositol phosphoceramide B (C24) [Golgi]. inositolphosphotransferase (PI (1-18:1, 2-18:1) MIPC-B (C24)), encoded by IPT1 [YDR072C]. PMID 18296751, 9368028.
- 1-phosphatidyl-1D-myo-inositol (1-18:1, 2-18:1) [Golgi membrane] + mannosylinositol phosphorylceramide B (C26) [Golgi] → diglyceride (1-18:1, 2-18:1) [Golgi membrane] + inositol phosphomannosylinositol phosphoceramide B (C26) [Golgi]. inositolphosphotransferase (PI (1-18:1, 2-18:1) MIPC-B (C26)), encoded by IPT1 [YDR072C]. PMID 18296751, 9368028.
- 1-phosphatidyl-1D-myo-inositol (1-18:1, 2-18:1) [Golgi membrane] + mannosylinositol phosphorylceramide C (C24) [Golgi] → diglyceride (1-18:1, 2-18:1) [Golgi membrane] + inositol phosphomannosylinositol phosphoceramide C (C24) [Golgi]. inositolphosphotransferase (PI (1-18:1, 2-18:1) MIPC-C (C24)), encoded by IPT1 [YDR072C]. PMID 18296751, 9368028.
- 1-phosphatidyl-1D-myo-inositol (1-18:1, 2-18:1) [Golgi membrane] + mannosylinositol phosphorylceramide C (C26) [Golgi] → diglyceride (1-18:1, 2-18:1) [Golgi membrane] + inositol phosphomannosylinositol phosphoceramide C (C26) [Golgi]. inositolphosphotransferase (PI (1-18:1, 2-18:1) MIPC-C (C26)), encoded by IPT1 [YDR072C]. PMID 18296751, 9368028.
- 1-phosphatidyl-1D-myo-inositol (1-18:1, 2-18:1) [Golgi membrane] + mannosylinositol phosphorylceramide D (C24) [Golgi] → diglyceride (1-18:1, 2-18:1) [Golgi membrane] + inositol phosphomannosylinositol phosphoceramide D (C24) [Golgi]. inositolphosphotransferase (PI (1-18:1, 2-18:1) MIPC-D (C24)), encoded by IPT1 [YDR072C]. PMID 18296751, 9368028.
- 1-phosphatidyl-1D-myo-inositol (1-18:1, 2-18:1) [Golgi membrane] + mannosylinositol phosphorylceramide D (C26) [Golgi] → diglyceride (1-18:1, 2-18:1) [Golgi membrane] + inositol phosphomannosylinositol phosphoceramide D (C26) [Golgi]. inositolphosphotransferase (PI (1-18:1, 2-18:1) MIPC-D (C26)), encoded by IPT1 [YDR072C]. PMID 18296751, 9368028.
- 1-phosphatidyl-1D-myo-inositol (1-18:1, 2-18:1) [Golgi membrane] + ceramide-1 (C24) [Golgi] → diglyceride (1-18:1, 2-18:1) [Golgi membrane] + inositol-P-ceramide A (C24) [Golgi]. IPC synthase (PI (1-18:1, 2-18:1) ceramide-1 (C24)), encoded by KEI1 [YDR367W] and AUR1 [YKL004W]. PMID 18296751, 9092515.
- 1-phosphatidyl-1D-myo-inositol (1-18:1, 2-18:1) [Golgi membrane] + ceramide-1 (C26) [Golgi] → diglyceride (1-18:1, 2-18:1) [Golgi membrane] + inositol-P-ceramide A (C26) [Golgi]. IPC synthase (PI (1-18:1, 2-18:1) ceramide-1 (C26)), encoded by KEI1 [YDR367W] and AUR1 [YKL004W]. PMID 18296751, 9092515.
- 1-phosphatidyl-1D-myo-inositol (1-18:1, 2-18:1) [Golgi membrane] + ceramide-2 (C24) [Golgi] → diglyceride (1-18:1, 2-18:1) [Golgi membrane] + inositol-P-ceramide B (C24) [Golgi]. IPC synthase (PI (1-18:1, 2-18:1) ceramide-2 (C24)), encoded by KEI1 [YDR367W] and AUR1 [YKL004W]. PMID 18296751, 9092515.
- 1-phosphatidyl-1D-myo-inositol (1-18:1, 2-18:1) [Golgi membrane] + ceramide-2 (C26) [Golgi] → diglyceride (1-18:1, 2-18:1) [Golgi membrane] + inositol-P-ceramide B (C26) [Golgi]. IPC synthase (PI (1-18:1, 2-18:1) ceramide-2 (C26)), encoded by KEI1 [YDR367W] and AUR1 [YKL004W]. PMID 18296751, 9092515.
- 1-phosphatidyl-1D-myo-inositol (1-18:1, 2-18:1) [Golgi membrane] + ceramide-4 (C24) [Golgi] → diglyceride (1-18:1, 2-18:1) [Golgi membrane] + inositol-P-ceramide D (C24) [Golgi]. IPC synthase (PI (1-18:1, 2-18:1) ceramide-4 (C24)), encoded by KEI1 [YDR367W] and AUR1 [YKL004W]. PMID 18296751, 9092515.
- 1-phosphatidyl-1D-myo-inositol (1-18:1, 2-18:1) [Golgi membrane] + ceramide-4 (C26) [Golgi] → diglyceride (1-18:1, 2-18:1) [Golgi membrane] + inositol-P-ceramide D (C26) [Golgi]. IPC synthase (PI (1-18:1, 2-18:1) ceramide-4 (C26)), encoded by KEI1 [YDR367W] and AUR1 [YKL004W]. PMID 18296751, 9092515.
- 1-phosphatidyl-1D-myo-inositol (1-18:1, 2-18:1) [endoplasmic reticulum membrane] ⇌ 1-phosphatidyl-1D-myo-inositol (1-18:1, 2-18:1) [vacuolar membrane]. 1-phosphatidyl-1D-myo-inositol (1-18:1, 2-18:1) transport, ER membrane-vacuolar membrane, no gene assigned.
- 1-phosphatidyl-1D-myo-inositol (1-18:1, 2-18:1) [endoplasmic reticulum membrane] ⇌ 1-phosphatidyl-1D-myo-inositol (1-18:1, 2-18:1) [cell envelope]. 1-phosphatidyl-1D-myo-inositol (1-18:1, 2-18:1) transport, ER membrane-cell envelope, no gene assigned.
- 1-phosphatidyl-1D-myo-inositol (1-18:1, 2-18:1) [endoplasmic reticulum membrane] ⇌ 1-phosphatidyl-1D-myo-inositol (1-18:1, 2-18:1) [nucleus]. 1-phosphatidyl-1D-myo-inositol (1-18:1, 2-18:1) transport, ER membrane-nucleus, no gene assigned.
- lauroyl-CoA [cytoplasm] ⇌ lauroyl-CoA [lipid particle]. lauroyl-CoA transport, cytoplasm-lipid particle, no gene assigned.
- myristoyl-CoA [cytoplasm] ⇌ myristoyl-CoA [lipid particle]. myristoyl-CoA transport, cytoplasm-lipid particle, no gene assigned.
- palmitoyl-CoA [cytoplasm] ⇌ palmitoyl-CoA [lipid particle]. palmitoyl-CoA transport, cytoplasm-lipid particle, no gene assigned.
- palmitoleoyl-CoA [cytoplasm] ⇌ palmitoleoyl-CoA [lipid particle]. palmitoleoyl-CoA transport, cytoplasm-lipid particle, no gene assigned.
- stearoyl-CoA [cytoplasm] ⇌ stearoyl-CoA [lipid particle]. stearoyl-CoA transport, cytoplasm-lipid particle, no gene assigned.
- oleoyl-CoA [cytoplasm] ⇌ oleoyl-CoA [lipid particle]. oleoyl-CoA transport, cytoplasm-lipid particle, no gene assigned.
- glycerol 3-phosphate [cytoplasm] ⇌ glycerol 3-phosphate [lipid particle]. glycerol 3-phosphate transport, cytoplasm-lipid particle, no gene assigned.
- NADPH [cytoplasm] ⇌ NADPH [lipid particle]. NADPH transport, cytoplasm-lipid particle, no gene assigned.
- NADP(+) [cytoplasm] ⇌ NADP(+) [lipid particle]. NADP(+) transport, cytoplasm-lipid particle, no gene assigned.
- ATP [cytoplasm] ⇌ ATP [lipid particle]. ATP transport, cytoplasm-lipid particle, no gene assigned.
- AMP [cytoplasm] ⇌ AMP [lipid particle]. AMP transport, cytoplasm-lipid particle, no gene assigned.
- diphosphate [cytoplasm] ⇌ diphosphate [lipid particle]. diphosphate transport, cytoplasm-lipid particle, no gene assigned.
- H2O [cytoplasm] ⇌ H2O [lipid particle]. H2O transport, cytoplasm-lipid particle, no gene assigned.
- glycerol [lipid particle] ⇌ glycerol [cytoplasm]. glycerol transport, lipid particle-cytoplasm, no gene assigned.
- glycerol [cytoplasm] → glycerol [extracellular]. glycerol transport via channel, encoded by FPS1 [YLL043W].
- glycerol [extracellular] + H+ [extracellular] → glycerol [cytoplasm] + H+ [cytoplasm]. glycerol transport, encoded by STL1 [YDR536W] or GUP1 [YGL084C] or GUP2 [YPL189W]. PMID 15703210, 21623372.
- docosanoyl-CoA [lipid particle] ⇌ docosanoyl-CoA [cytoplasm]. docosanoyl-CoA transport, lipid particle-cytoplasm, no gene assigned.
- ATP [cytoplasm] + H2O [cytoplasm] + docosanoyl-CoA [cytoplasm] → ADP [cytoplasm] + phosphate [cytoplasm] + H+ [cytoplasm] + docosanoyl-CoA [peroxisome]. fatty acyl-CoA transport via ABC system (C22:0), encoded by PXA2 [YKL188C] and PXA1 [YPL147W]. PMID 17010456.
- docosanoyl-CoA [cytoplasm] ⇌ docosanoyl-CoA [endoplasmic reticulum membrane]. docosanoyl-CoA transport, cytoplasm-ER membrane, no gene assigned.
- docosanoyl-CoA [cell envelope] ⇌ docosanoyl-CoA [cytoplasm]. docosanoyl-CoA transport, cell envelope-cytoplasm, no gene assigned.
- tetracosanoyl-CoA [lipid particle] ⇌ tetracosanoyl-CoA [cytoplasm]. tetracosanoyl-CoA transport, lipid particle-cytoplasm, no gene assigned.
- ATP [cytoplasm] + H2O [cytoplasm] + tetracosanoyl-CoA [cytoplasm] → ADP [cytoplasm] + phosphate [cytoplasm] + H+ [cytoplasm] + tetracosanoyl-CoA [peroxisome]. fatty acyl-CoA transport via ABC system (C24:0), encoded by PXA2 [YKL188C] and PXA1 [YPL147W]. PMID 17010456.
- tetracosanoyl-CoA [cytoplasm] ⇌ tetracosanoyl-CoA [endoplasmic reticulum]. tetracosanoyl-CoA transport, no gene assigned.
- tetracosanoyl-CoA [cytoplasm] ⇌ tetracosanoyl-CoA [endoplasmic reticulum membrane]. tetracosanoyl-CoA transport, cytoplasm-ER membrane, no gene assigned.
- tetracosanoyl-CoA [cell envelope] ⇌ tetracosanoyl-CoA [cytoplasm]. tetracosanoyl-CoA transport, cell envelope-cytoplasm, no gene assigned.
- hexacosanoyl-CoA [lipid particle] ⇌ hexacosanoyl-CoA [cytoplasm]. hexacosanoyl-CoA transport, lipid particle-cytoplasm, no gene assigned.
- ATP [cytoplasm] + H2O [cytoplasm] + hexacosanoyl-CoA [cytoplasm] → ADP [cytoplasm] + phosphate [cytoplasm] + H+ [cytoplasm] + hexacosanoyl-CoA [peroxisome]. fatty acyl-CoA transport via ABC system (C26:0), encoded by PXA2 [YKL188C] and PXA1 [YPL147W]. PMID 17010456.
- hexacosanoyl-CoA [cytoplasm] ⇌ hexacosanoyl-CoA [endoplasmic reticulum]. hexacosanoyl-CoA transport, no gene assigned.
- hexacosanoyl-CoA [cytoplasm] ⇌ hexacosanoyl-CoA [endoplasmic reticulum membrane]. hexacosanoyl-CoA transport, cytoplasm-ER membrane, no gene assigned.
- hexacosanoyl-CoA [cell envelope] ⇌ hexacosanoyl-CoA [cytoplasm]. hexacosanoyl-CoA transport, cell envelope-cytoplasm, no gene assigned.
- ATP [cytoplasm] ⇌ ATP [cell envelope]. ATP transport, cytoplasm-cell envelope, no gene assigned.
- ADP [cytoplasm] ⇌ ADP [cell envelope]. ADP transport, cytoplasm-cell envelope, no gene assigned.
- H+ [cytoplasm] ⇌ H+ [cell envelope]. H+ transport, cytoplasm-cell envelope, no gene assigned.
- H2O [cytoplasm] ⇌ H2O [cell envelope]. H2O transport, cytoplasm-cell envelope, no gene assigned.
- phosphate [cytoplasm] ⇌ phosphate [cell envelope]. phosphate transport, cytoplasm-cell envelope, no gene assigned.
- icosanoyl-CoA [cell envelope] ⇌ icosanoyl-CoA [cytoplasm]. icosanoyl-CoA transport, cell envelope-cytoplasm, no gene assigned.
- ATP [cytoplasm] + H2O [cytoplasm] + icosanoyl-CoA [cytoplasm] → ADP [cytoplasm] + phosphate [cytoplasm] + H+ [cytoplasm] + icosanoyl-CoA [peroxisome]. fatty acyl-CoA transport via ABC system (C20:0), encoded by PXA2 [YKL188C] and PXA1 [YPL147W]. PMID 17010456.
- icosanoyl-CoA [cytoplasm] ⇌ icosanoyl-CoA [endoplasmic reticulum membrane]. icosanoyl-CoA transport, cytoplasm-ER membrane, no gene assigned.
- 1-phosphatidyl-1D-myo-inositol 4,5-bisphosphate (1-16:0, 2-16:1) [cell envelope] ⇌ 1-phosphatidyl-1D-myo-inositol 4,5-bisphosphate (1-16:0, 2-16:1) [cytoplasm]. 1-phosphatidyl-1D-myo-inositol 4,5-bisphosphate (1-16:0, 2-16:1) transport, cell envelope-cytoplasm, no gene assigned.
- 1-phosphatidyl-1D-myo-inositol 4,5-bisphosphate (1-16:0, 2-16:1) [nucleus] ⇌ 1-phosphatidyl-1D-myo-inositol 4,5-bisphosphate (1-16:0, 2-16:1) [cytoplasm]. 1-phosphatidyl-1D-myo-inositol 4,5-bisphosphate (1-16:0, 2-16:1) transport, nucleus-cytoplasm, no gene assigned.
- 1-phosphatidyl-1D-myo-inositol 4,5-bisphosphate (1-16:1, 2-16:1) [cell envelope] ⇌ 1-phosphatidyl-1D-myo-inositol 4,5-bisphosphate (1-16:1, 2-16:1) [cytoplasm]. 1-phosphatidyl-1D-myo-inositol 4,5-bisphosphate (1-16:1, 2-16:1) transport, cell envelope-cytoplasm, no gene assigned.
- 1-phosphatidyl-1D-myo-inositol 4,5-bisphosphate (1-16:1, 2-16:1) [nucleus] ⇌ 1-phosphatidyl-1D-myo-inositol 4,5-bisphosphate (1-16:1, 2-16:1) [cytoplasm]. 1-phosphatidyl-1D-myo-inositol 4,5-bisphosphate (1-16:1, 2-16:1) transport, nucleus-cytoplasm, no gene assigned.
- 1-phosphatidyl-1D-myo-inositol 4,5-bisphosphate (1-18:0, 2-16:1) [cell envelope] ⇌ 1-phosphatidyl-1D-myo-inositol 4,5-bisphosphate (1-18:0, 2-16:1) [cytoplasm]. 1-phosphatidyl-1D-myo-inositol 4,5-bisphosphate (1-18:0, 2-16:1) transport, cell envelope-cytoplasm, no gene assigned.
- 1-phosphatidyl-1D-myo-inositol 4,5-bisphosphate (1-18:0, 2-16:1) [nucleus] ⇌ 1-phosphatidyl-1D-myo-inositol 4,5-bisphosphate (1-18:0, 2-16:1) [cytoplasm]. 1-phosphatidyl-1D-myo-inositol 4,5-bisphosphate (1-18:0, 2-16:1) transport, nucleus-cytoplasm, no gene assigned.
- 1-phosphatidyl-1D-myo-inositol 4,5-bisphosphate (1-18:1, 2-16:1) [cell envelope] ⇌ 1-phosphatidyl-1D-myo-inositol 4,5-bisphosphate (1-18:1, 2-16:1) [cytoplasm]. 1-phosphatidyl-1D-myo-inositol 4,5-bisphosphate (1-18:1, 2-16:1) transport, cell envelope-cytoplasm, no gene assigned.
- 1-phosphatidyl-1D-myo-inositol 4,5-bisphosphate (1-18:1, 2-16:1) [nucleus] ⇌ 1-phosphatidyl-1D-myo-inositol 4,5-bisphosphate (1-18:1, 2-16:1) [cytoplasm]. 1-phosphatidyl-1D-myo-inositol 4,5-bisphosphate (1-18:1, 2-16:1) transport, nucleus-cytoplasm, no gene assigned.
- 1-phosphatidyl-1D-myo-inositol 4,5-bisphosphate (1-16:0, 2-18:1) [cell envelope] ⇌ 1-phosphatidyl-1D-myo-inositol 4,5-bisphosphate (1-16:0, 2-18:1) [cytoplasm]. 1-phosphatidyl-1D-myo-inositol 4,5-bisphosphate (1-16:0, 2-18:1) transport, cell envelope-cytoplasm, no gene assigned.
- 1-phosphatidyl-1D-myo-inositol 4,5-bisphosphate (1-16:0, 2-18:1) [nucleus] ⇌ 1-phosphatidyl-1D-myo-inositol 4,5-bisphosphate (1-16:0, 2-18:1) [cytoplasm]. 1-phosphatidyl-1D-myo-inositol 4,5-bisphosphate (1-16:0, 2-18:1) transport, nucleus-cytoplasm, no gene assigned.
- 1-phosphatidyl-1D-myo-inositol 4,5-bisphosphate (1-16:1, 2-18:1) [cell envelope] ⇌ 1-phosphatidyl-1D-myo-inositol 4,5-bisphosphate (1-16:1, 2-18:1) [cytoplasm]. 1-phosphatidyl-1D-myo-inositol 4,5-bisphosphate (1-16:1, 2-18:1) transport, cell envelope-cytoplasm, no gene assigned.
- 1-phosphatidyl-1D-myo-inositol 4,5-bisphosphate (1-16:1, 2-18:1) [nucleus] ⇌ 1-phosphatidyl-1D-myo-inositol 4,5-bisphosphate (1-16:1, 2-18:1) [cytoplasm]. 1-phosphatidyl-1D-myo-inositol 4,5-bisphosphate (1-16:1, 2-18:1) transport, nucleus-cytoplasm, no gene assigned.
- 1-phosphatidyl-1D-myo-inositol 4,5-bisphosphate (1-18:0, 2-18:1) [cell envelope] ⇌ 1-phosphatidyl-1D-myo-inositol 4,5-bisphosphate (1-18:0, 2-18:1) [cytoplasm]. 1-phosphatidyl-1D-myo-inositol 4,5-bisphosphate (1-18:0, 2-18:1) transport, cell envelope-cytoplasm, no gene assigned.
- 1-phosphatidyl-1D-myo-inositol 4,5-bisphosphate (1-18:0, 2-18:1) [nucleus] ⇌ 1-phosphatidyl-1D-myo-inositol 4,5-bisphosphate (1-18:0, 2-18:1) [cytoplasm]. 1-phosphatidyl-1D-myo-inositol 4,5-bisphosphate (1-18:0, 2-18:1) transport, nucleus-cytoplasm, no gene assigned.
- 1-phosphatidyl-1D-myo-inositol 4,5-bisphosphate (1-18:1, 2-18:1) [cell envelope] ⇌ 1-phosphatidyl-1D-myo-inositol 4,5-bisphosphate (1-18:1, 2-18:1) [cytoplasm]. 1-phosphatidyl-1D-myo-inositol 4,5-bisphosphate (1-18:1, 2-18:1) transport, cell envelope-cytoplasm, no gene assigned.
- 1-phosphatidyl-1D-myo-inositol 4,5-bisphosphate (1-18:1, 2-18:1) [nucleus] ⇌ 1-phosphatidyl-1D-myo-inositol 4,5-bisphosphate (1-18:1, 2-18:1) [cytoplasm]. 1-phosphatidyl-1D-myo-inositol 4,5-bisphosphate (1-18:1, 2-18:1) transport, nucleus-cytoplasm, no gene assigned.
- 1-phosphatidyl-1D-myo-inositol 4-phosphate (1-16:0, 2-16:1) [cell envelope] ⇌ 1-phosphatidyl-1D-myo-inositol 4-phosphate (1-16:0, 2-16:1) [cytoplasm]. 1-phosphatidyl-1D-myo-inositol 4-phosphate (1-16:0, 2-16:1) transport, cell envelope-cytoplasm, no gene assigned.
- 1-phosphatidyl-1D-myo-inositol 4-phosphate (1-16:1, 2-16:1) [cell envelope] ⇌ 1-phosphatidyl-1D-myo-inositol 4-phosphate (1-16:1, 2-16:1) [cytoplasm]. 1-phosphatidyl-1D-myo-inositol 4-phosphate (1-16:1, 2-16:1) transport, cell envelope-cytoplasm, no gene assigned.
- 1-phosphatidyl-1D-myo-inositol 4-phosphate (1-18:0, 2-16:1) [cell envelope] ⇌ 1-phosphatidyl-1D-myo-inositol 4-phosphate (1-18:0, 2-16:1) [cytoplasm]. 1-phosphatidyl-1D-myo-inositol 4-phosphate (1-18:0, 2-16:1) transport, cell envelope-cytoplasm, no gene assigned.
- 1-phosphatidyl-1D-myo-inositol 4-phosphate (1-18:1, 2-16:1) [cell envelope] ⇌ 1-phosphatidyl-1D-myo-inositol 4-phosphate (1-18:1, 2-16:1) [cytoplasm]. 1-phosphatidyl-1D-myo-inositol 4-phosphate (1-18:1, 2-16:1) transport, cell envelope-cytoplasm, no gene assigned.
- 1-phosphatidyl-1D-myo-inositol 4-phosphate (1-16:0, 2-18:1) [cell envelope] ⇌ 1-phosphatidyl-1D-myo-inositol 4-phosphate (1-16:0, 2-18:1) [cytoplasm]. 1-phosphatidyl-1D-myo-inositol 4-phosphate (1-16:0, 2-18:1) transport, cell envelope-cytoplasm, no gene assigned.
- 1-phosphatidyl-1D-myo-inositol 4-phosphate (1-16:1, 2-18:1) [cell envelope] ⇌ 1-phosphatidyl-1D-myo-inositol 4-phosphate (1-16:1, 2-18:1) [cytoplasm]. 1-phosphatidyl-1D-myo-inositol 4-phosphate (1-16:1, 2-18:1) transport, cell envelope-cytoplasm, no gene assigned.
- 1-phosphatidyl-1D-myo-inositol 4-phosphate (1-18:0, 2-18:1) [cell envelope] ⇌ 1-phosphatidyl-1D-myo-inositol 4-phosphate (1-18:0, 2-18:1) [cytoplasm]. 1-phosphatidyl-1D-myo-inositol 4-phosphate (1-18:0, 2-18:1) transport, cell envelope-cytoplasm, no gene assigned.
- 1-phosphatidyl-1D-myo-inositol 4-phosphate (1-18:1, 2-18:1) [cell envelope] ⇌ 1-phosphatidyl-1D-myo-inositol 4-phosphate (1-18:1, 2-18:1) [cytoplasm]. 1-phosphatidyl-1D-myo-inositol 4-phosphate (1-18:1, 2-18:1) transport, cell envelope-cytoplasm, no gene assigned.
- diglyceride (1-16:0, 2-16:1) [nucleus] ⇌ diglyceride (1-16:0, 2-16:1) [cytoplasm]. diglyceride (1-16:0, 2-16:1) transport, nucleus-cytoplasm, no gene assigned.
- diglyceride (1-16:0, 2-16:1) [cytoplasm] ⇌ diglyceride (1-16:0, 2-16:1) [endoplasmic reticulum membrane]. diglyceride (1-16:0, 2-16:1) transport, cytoplasm-ER membrane, no gene assigned.
- diglyceride (1-16:0, 2-16:1) [cytoplasm] ⇌ diglyceride (1-16:0, 2-16:1) [lipid particle]. diglyceride (1-16:0, 2-16:1) transport, cytoplasm-lipid particle, no gene assigned.
- diglyceride (1-16:0, 2-16:1) [mitochondrial membrane] ⇌ diglyceride (1-16:0, 2-16:1) [cytoplasm]. diglyceride (1-16:0, 2-16:1) transport, mitochondrial membrane-cytoplasm, no gene assigned.
- diglyceride (1-16:1, 2-16:1) [nucleus] ⇌ diglyceride (1-16:1, 2-16:1) [cytoplasm]. diglyceride (1-16:1, 2-16:1) transport, nucleus-cytoplasm, no gene assigned.
- diglyceride (1-16:1, 2-16:1) [cytoplasm] ⇌ diglyceride (1-16:1, 2-16:1) [endoplasmic reticulum membrane]. diglyceride (1-16:1, 2-16:1) transport, cytoplasm-ER membrane, no gene assigned.
- diglyceride (1-16:1, 2-16:1) [cytoplasm] ⇌ diglyceride (1-16:1, 2-16:1) [lipid particle]. diglyceride (1-16:1, 2-16:1) transport, cytoplasm-lipid particle, no gene assigned.
- diglyceride (1-16:1, 2-16:1) [mitochondrial membrane] ⇌ diglyceride (1-16:1, 2-16:1) [cytoplasm]. diglyceride (1-16:1, 2-16:1) transport, mitochondrial membrane-cytoplasm, no gene assigned.
- diglyceride (1-18:0, 2-16:1) [nucleus] ⇌ diglyceride (1-18:0, 2-16:1) [cytoplasm]. diglyceride (1-18:0, 2-16:1) transport, nucleus-cytoplasm, no gene assigned.
- diglyceride (1-18:0, 2-16:1) [cytoplasm] ⇌ diglyceride (1-18:0, 2-16:1) [endoplasmic reticulum membrane]. diglyceride (1-18:0, 2-16:1) transport, cytoplasm-ER membrane, no gene assigned.
- diglyceride (1-18:0, 2-16:1) [cytoplasm] ⇌ diglyceride (1-18:0, 2-16:1) [lipid particle]. diglyceride (1-18:0, 2-16:1) transport, cytoplasm-lipid particle, no gene assigned.
- diglyceride (1-18:0, 2-16:1) [mitochondrial membrane] ⇌ diglyceride (1-18:0, 2-16:1) [cytoplasm]. diglyceride (1-18:0, 2-16:1) transport, mitochondrial membrane-cytoplasm, no gene assigned.
- diglyceride (1-18:1, 2-16:1) [nucleus] ⇌ diglyceride (1-18:1, 2-16:1) [cytoplasm]. diglyceride (1-18:1, 2-16:1) transport, nucleus-cytoplasm, no gene assigned.
- diglyceride (1-18:1, 2-16:1) [cytoplasm] ⇌ diglyceride (1-18:1, 2-16:1) [endoplasmic reticulum membrane]. diglyceride (1-18:1, 2-16:1) transport, cytoplasm-ER membrane, no gene assigned.
- diglyceride (1-18:1, 2-16:1) [cytoplasm] ⇌ diglyceride (1-18:1, 2-16:1) [lipid particle]. diglyceride (1-18:1, 2-16:1) transport, cytoplasm-lipid particle, no gene assigned.
- diglyceride (1-18:1, 2-16:1) [mitochondrial membrane] ⇌ diglyceride (1-18:1, 2-16:1) [cytoplasm]. diglyceride (1-18:1, 2-16:1) transport, mitochondrial membrane-cytoplasm, no gene assigned.
- diglyceride (1-16:0, 2-18:1) [nucleus] ⇌ diglyceride (1-16:0, 2-18:1) [cytoplasm]. diglyceride (1-16:0, 2-18:1) transport, nucleus-cytoplasm, no gene assigned.
- diglyceride (1-16:0, 2-18:1) [cytoplasm] ⇌ diglyceride (1-16:0, 2-18:1) [endoplasmic reticulum membrane]. diglyceride (1-16:0, 2-18:1) transport, cytoplasm-ER membrane, no gene assigned.
- diglyceride (1-16:0, 2-18:1) [cytoplasm] ⇌ diglyceride (1-16:0, 2-18:1) [lipid particle]. diglyceride (1-16:0, 2-18:1) transport, cytoplasm-lipid particle, no gene assigned.
- diglyceride (1-16:0, 2-18:1) [mitochondrial membrane] ⇌ diglyceride (1-16:0, 2-18:1) [cytoplasm]. diglyceride (1-16:0, 2-18:1) transport, mitochondrial membrane-cytoplasm, no gene assigned.
- diglyceride (1-16:1, 2-18:1) [nucleus] ⇌ diglyceride (1-16:1, 2-18:1) [cytoplasm]. diglyceride (1-16:1, 2-18:1) transport, nucleus-cytoplasm, no gene assigned.
- diglyceride (1-16:1, 2-18:1) [cytoplasm] ⇌ diglyceride (1-16:1, 2-18:1) [endoplasmic reticulum membrane]. diglyceride (1-16:1, 2-18:1) transport, cytoplasm-ER membrane, no gene assigned.
- diglyceride (1-16:1, 2-18:1) [cytoplasm] ⇌ diglyceride (1-16:1, 2-18:1) [lipid particle]. diglyceride (1-16:1, 2-18:1) transport, cytoplasm-lipid particle, no gene assigned.
- diglyceride (1-16:1, 2-18:1) [mitochondrial membrane] ⇌ diglyceride (1-16:1, 2-18:1) [cytoplasm]. diglyceride (1-16:1, 2-18:1) transport, mitochondrial membrane-cytoplasm, no gene assigned.
- diglyceride (1-18:0, 2-18:1) [nucleus] ⇌ diglyceride (1-18:0, 2-18:1) [cytoplasm]. diglyceride (1-18:0, 2-18:1) transport, nucleus-cytoplasm, no gene assigned.
- diglyceride (1-18:0, 2-18:1) [cytoplasm] ⇌ diglyceride (1-18:0, 2-18:1) [endoplasmic reticulum membrane]. diglyceride (1-18:0, 2-18:1) transport, cytoplasm-ER membrane, no gene assigned.
- diglyceride (1-18:0, 2-18:1) [cytoplasm] ⇌ diglyceride (1-18:0, 2-18:1) [lipid particle]. diglyceride (1-18:0, 2-18:1) transport, cytoplasm-lipid particle, no gene assigned.
- diglyceride (1-18:1, 2-18:1) [nucleus] ⇌ diglyceride (1-18:1, 2-18:1) [cytoplasm]. diglyceride (1-18:1, 2-18:1) transport, nucleus-cytoplasm, no gene assigned.
- diglyceride (1-18:1, 2-18:1) [cytoplasm] ⇌ diglyceride (1-18:1, 2-18:1) [endoplasmic reticulum membrane]. diglyceride (1-18:1, 2-18:1) transport, cytoplasm-ER membrane, no gene assigned.
- diglyceride (1-18:1, 2-18:1) [cytoplasm] ⇌ diglyceride (1-18:1, 2-18:1) [lipid particle]. diglyceride (1-18:1, 2-18:1) transport, cytoplasm-lipid particle, no gene assigned.
- H2O [cytoplasm] ⇌ H2O [vacuolar membrane]. H2O transport, cytoplasm-vacuolar membrane, no gene assigned.
- phosphate [cytoplasm] ⇌ phosphate [vacuolar membrane]. phosphate transport, cytoplasm-vacuolar membrane, no gene assigned.
- H+ [cytoplasm] ⇌ H+ [vacuolar membrane]. H+ transport, cytoplasm-vacuolar membrane, no gene assigned.
- ATP [cytoplasm] ⇌ ATP [vacuolar membrane]. ATP transport, cytoplasm-vacuolar membrane, no gene assigned.
- ADP [cytoplasm] ⇌ ADP [vacuolar membrane]. ADP transport, cytoplasm-vacuolar membrane, no gene assigned.
- carbon dioxide [cytoplasm] ⇌ carbon dioxide [vacuolar membrane]. carbon dioxide transport, cytoplasm-vacuolar membrane, no gene assigned.
- 1-phosphatidyl-1D-myo-inositol 3,5-bisphosphate (1-16:0, 2-16:1) [vacuolar membrane] ⇌ 1-phosphatidyl-1D-myo-inositol 3,5-bisphosphate (1-16:0, 2-16:1) [cytoplasm]. 1-phosphatidyl-1D-myo-inositol 3,5-bisphosphate (1-16:0, 2-16:1) transport, vacuolar membrane-cytoplasm, no gene assigned.
- 1-phosphatidyl-1D-myo-inositol 3,5-bisphosphate (1-16:1, 2-16:1) [vacuolar membrane] ⇌ 1-phosphatidyl-1D-myo-inositol 3,5-bisphosphate (1-16:1, 2-16:1) [cytoplasm]. 1-phosphatidyl-1D-myo-inositol 3,5-bisphosphate (1-16:1, 2-16:1) transport, vacuolar membrane-cytoplasm, no gene assigned.
- 1-phosphatidyl-1D-myo-inositol 3,5-bisphosphate (1-18:0, 2-16:1) [vacuolar membrane] ⇌ 1-phosphatidyl-1D-myo-inositol 3,5-bisphosphate (1-18:0, 2-16:1) [cytoplasm]. 1-phosphatidyl-1D-myo-inositol 3,5-bisphosphate (1-18:0, 2-16:1) transport, vacuolar membrane-cytoplasm, no gene assigned.
- 1-phosphatidyl-1D-myo-inositol 3,5-bisphosphate (1-18:1, 2-16:1) [vacuolar membrane] ⇌ 1-phosphatidyl-1D-myo-inositol 3,5-bisphosphate (1-18:1, 2-16:1) [cytoplasm]. 1-phosphatidyl-1D-myo-inositol 3,5-bisphosphate (1-18:1, 2-16:1) transport, vacuolar membrane-cytoplasm, no gene assigned.
- 1-phosphatidyl-1D-myo-inositol 3,5-bisphosphate (1-16:0, 2-18:1) [vacuolar membrane] ⇌ 1-phosphatidyl-1D-myo-inositol 3,5-bisphosphate (1-16:0, 2-18:1) [cytoplasm]. 1-phosphatidyl-1D-myo-inositol 3,5-bisphosphate (1-16:0, 2-18:1) transport, vacuolar membrane-cytoplasm, no gene assigned.
- 1-phosphatidyl-1D-myo-inositol 3,5-bisphosphate (1-16:1, 2-18:1) [vacuolar membrane] ⇌ 1-phosphatidyl-1D-myo-inositol 3,5-bisphosphate (1-16:1, 2-18:1) [cytoplasm]. 1-phosphatidyl-1D-myo-inositol 3,5-bisphosphate (1-16:1, 2-18:1) transport, vacuolar membrane-cytoplasm, no gene assigned.
- 1-phosphatidyl-1D-myo-inositol 3,5-bisphosphate (1-18:0, 2-18:1) [vacuolar membrane] ⇌ 1-phosphatidyl-1D-myo-inositol 3,5-bisphosphate (1-18:0, 2-18:1) [cytoplasm]. 1-phosphatidyl-1D-myo-inositol 3,5-bisphosphate (1-18:0, 2-18:1) transport, vacuolar membrane-cytoplasm, no gene assigned.
- 1-phosphatidyl-1D-myo-inositol 3,5-bisphosphate (1-18:1, 2-18:1) [vacuolar membrane] ⇌ 1-phosphatidyl-1D-myo-inositol 3,5-bisphosphate (1-18:1, 2-18:1) [cytoplasm]. 1-phosphatidyl-1D-myo-inositol 3,5-bisphosphate (1-18:1, 2-18:1) transport, vacuolar membrane-cytoplasm, no gene assigned.
- H2O [cytoplasm] ⇌ H2O [Golgi membrane]. H2O transport, cytoplasm-Golgi membrane, no gene assigned.
- phosphate [cytoplasm] ⇌ phosphate [Golgi membrane]. phosphate transport, cytoplasm-Golgi membrane, no gene assigned.
- H+ [cytoplasm] ⇌ H+ [Golgi membrane]. H+ transport, cytoplasm-Golgi membrane, no gene assigned.
- carbon dioxide [cytoplasm] ⇌ carbon dioxide [Golgi membrane]. carbon dioxide transport, cytoplasm-Golgi membrane, no gene assigned.
- ATP [cytoplasm] ⇌ ATP [Golgi membrane]. ATP transport, cytoplasm-Golgi membrane, no gene assigned.
- ADP [cytoplasm] ⇌ ADP [Golgi membrane]. ADP transport, cytoplasm-Golgi membrane, no gene assigned.
- H2O [cytoplasm] ⇌ H2O [mitochondrial membrane]. H2O transport, cytoplasm-mitochondrial membrane, no gene assigned.
- carbon dioxide [cytoplasm] ⇌ carbon dioxide [mitochondrial membrane]. carbon dioxide transport, cytoplasm-mitochondrial membrane, no gene assigned.
- palmitoleoyl-CoA [cytoplasm] ⇌ palmitoleoyl-CoA [mitochondrial membrane]. palmitoleoyl-CoA transport, cytoplasm-mitochondrial membrane, no gene assigned.
- oleoyl-CoA [cytoplasm] ⇌ oleoyl-CoA [mitochondrial membrane]. oleoyl-CoA transport, cytoplasm-mitochondrial membrane, no gene assigned.
- coenzyme A [mitochondrial membrane] ⇌ coenzyme A [cytoplasm]. coenzyme A transport, mitochondrial membrane-cytoplasm, no gene assigned.
- triglyceride (1-16:0, 2-16:1, 3-16:0) [endoplasmic reticulum membrane] ⇌ triglyceride (1-16:0, 2-16:1, 3-16:0) [lipid particle]. TAG (1-16:0, 2-16:1, 3-16:0) transport, ER membrane-lipid particle, no gene assigned.
- triglyceride (1-16:0, 2-16:1, 3-16:1) [endoplasmic reticulum membrane] ⇌ triglyceride (1-16:0, 2-16:1, 3-16:1) [lipid particle]. TAG (1-16:0, 2-16:1, 3-16:1) transport, ER membrane-lipid particle, no gene assigned.
- triglyceride (1-16:0, 2-16:1, 3-18:0) [endoplasmic reticulum membrane] ⇌ triglyceride (1-16:0, 2-16:1, 3-18:0) [lipid particle]. TAG (1-16:0, 2-16:1, 3-18:0) transport, ER membrane-lipid particle, no gene assigned.
- triglyceride (1-16:0, 2-16:1, 3-18:1) [endoplasmic reticulum membrane] ⇌ triglyceride (1-16:0, 2-16:1, 3-18:1) [lipid particle]. TAG (1-16:0, 2-16:1, 3-18:1) transport, ER membrane-lipid particle, no gene assigned.
- triglyceride (1-16:1, 2-16:1, 3-16:0) [endoplasmic reticulum membrane] ⇌ triglyceride (1-16:1, 2-16:1, 3-16:0) [lipid particle]. TAG (1-16:1, 2-16:1, 3-16:0) transport, ER membrane-lipid particle, no gene assigned.
- triglyceride (1-16:1, 2-16:1, 3-16:1) [endoplasmic reticulum membrane] ⇌ triglyceride (1-16:1, 2-16:1, 3-16:1) [lipid particle]. TAG (1-16:1, 2-16:1, 3-16:1) transport, ER membrane-lipid particle, no gene assigned.
- triglyceride (1-16:1, 2-16:1, 3-18:0) [endoplasmic reticulum membrane] ⇌ triglyceride (1-16:1, 2-16:1, 3-18:0) [lipid particle]. TAG (1-16:1, 2-16:1, 3-18:0) transport, ER membrane-lipid particle, no gene assigned.
- triglyceride (1-16:1, 2-16:1, 3-18:1) [endoplasmic reticulum membrane] ⇌ triglyceride (1-16:1, 2-16:1, 3-18:1) [lipid particle]. TAG (1-16:1, 2-16:1, 3-18:1) transport, ER membrane-lipid particle, no gene assigned.
- triglyceride (1-18:0, 2-16:1, 3-16:0) [endoplasmic reticulum membrane] ⇌ triglyceride (1-18:0, 2-16:1, 3-16:0) [lipid particle]. TAG (1-18:0, 2-16:1, 3-16:0) transport, ER membrane-lipid particle, no gene assigned.
- triglyceride (1-18:0, 2-16:1, 3-16:1) [endoplasmic reticulum membrane] ⇌ triglyceride (1-18:0, 2-16:1, 3-16:1) [lipid particle]. TAG (1-18:0, 2-16:1, 3-16:1) transport, ER membrane-lipid particle, no gene assigned.
- triglyceride (1-18:0, 2-16:1, 3-18:0) [endoplasmic reticulum membrane] ⇌ triglyceride (1-18:0, 2-16:1, 3-18:0) [lipid particle]. TAG (1-18:0, 2-16:1, 3-18:0) transport, ER membrane-lipid particle, no gene assigned.